Pathway: UMP biosynthesis via de novo pathway
Organism: Crocosphaera subtropica (strain ATCC 51142 / BH68) (Cyanothece sp. (strain ATCC 51142))

Class: Pyrimidine metabolism

Sub-pathway: orotate from (S)-dihydroorotate (quinone route)
Step 1 of 1: Dihydroorotate dehydrogenase (quinone), gene pyrD (cce_1125), UniProt B1WUM4, EC 1.3.5.2
  (S)-dihydroorotate + a quinone = orotate + a quinol [RHEA:30187]
  Cofactors: FMN
  Location: Cell membrane; Peripheral membrane protein
  Evidence for the pathway: by sequence model
